EDN2 (endothelin 2)
Signalling relations curated in SPIKE. Organism: Homo sapiens.

Upstream: TP53 activates (+) EDN2 by transcription regulation. Automated transfer [Riley 2008, PMID 18431400]